A drug

Properties
* Formula: C59H90O4
* Exact mass: 862.6839
* Mol weight: 863.34

Efficacy
* Cardiotonic, Coenzyme, ATP production enhancer

This drug is Ubidecarenone (JP19/INN).
KEGG drug D01065
Also called: Adelir (TN)

Classification
* Anatomical Therapeutic Chemical (ATC) classification > C CARDIOVASCULAR SYSTEM > C01 CARDIAC THERAPY > C01E OTHER CARDIAC PREPARATIONS > C01EB Other cardiac preparations > C01EB09 Ubidecarenone
* Therapeutic category of drugs in Japan > 2  Agents affecting individual organs > 21  Cardiovascular agents > 211  Cardiotonics > 2119  Others
* Classification of Japanese OTC drugs > Agents for circulatory system and blood > 21 Cardiotonics (Senso containing drugs)
* Risk category of Japanese OTC drugs > Third-class OTC drugs > Inorganic and organic chemicals > Ubidecarenone
* Drugs listed in the Japanese Pharmacopoeia > Chemicals
* Rx-to-OTC switch list in Japan [br08314.html]

Comment
* synonym: Coenzyme Q10, Ubiquinone
* Same as: C11378
* Therapeutic category: 2119
* ATC code: C01EB09
* Product: D01065<JP>

Cross-references
* CAS: 303-98-0
* PubChem: 7848128
* ChEBI: 46245
* PDB-CCD: U10[PDBj]
* LigandBox: D01065
* J-GLOBAL: J11.405G
